Subunit: ALPK1
Organism: Homo sapiens

Complexes listed under this subunit:
ALPK1 x9 [PDB; PDB:8zd3, PDB:5z2c]